OptFlux repository model iAK692: L-Histidine exchange
Organism: an organism that the file does not name
2 reactions.

reaction | equation | compartment | EC | gene rule | PMID
L-histidine transport via diffusion (extracellular to periplasm) | L-histidine [cytosol] => L-histidine [extra_organism] | several | - | - | -
Boundary reactions, extra_organism, leaves the system: L-histidine.